EC 1.14.13.220: resorcinol 4-hydroxylase (NADH)

Class: Oxidoreductases (EC 1.-.-.-) > Acting on paired donors, with incorporation or reduction of molecular oxygen. The oxygen incorporated need not be derived from O2 (EC 1.14.-.-) > With NADH or NADPH as one donor, and incorporation of one atom of oxygen (EC 1.14.13.-)
Reaction catalysed:
- resorcinol + NADH + O2 + H(+) = benzene-1,2,4-triol + NAD(+) + H2O
Rhea reactions: resorcinol + NADH + O2 + H(+) = benzene-1,2,4-triol + NAD(+) + H2O (RHEA:49684)
Comments:
- The enzyme, characterized from the bacterium Rhodococcus jostii RHA1, is a single-component hydroxylase.
- The enzyme has no activity with NADPH. cf. EC 1.14.13.219 and EC 1.14.14.27.

Swiss-Prot proteins (1 in 1 organisms):
- Rhodococcus jostii (strain RHA1): tsdB (Q0SFL5)
